Regulon: Tola_2750 regulon
Organism: Tolumonas auensis DSM 9187
Source: RegPrecise 3
Regulator type: Transcription factor
Size: 2 genes in 2 operons
Method: comparative genomics reconstruction; positions are relative to the first gene's start codon
Biological process: Metabolite transport
Regulator family: GntR/MocR
Regulator locus tag: Tola_2750
Regulog: Tola_2750 - Psychromonadaceae/Aeromonadales

Regulated operons:
- AHA_3592. Sites: AATTGTATC-(0)-GATACAATT at -106 (score 8.6); TATTGTCAC-(1)-ATGACAATT at -10 (score 8). Genes: AHA_3592 (Tola_2750): Transcriptional regulator, GntR family domain / Aspartate aminotransferase (EC 2.6.1.1).
- PF01810. Sites: AATTGTCAT-(1)-GTGACAATA at -133 (score 8); AATTGTATC-(0)-GATACAATT at -36 (score 8.6). Genes: PF01810 (Tola_2749): Transporter, LysE family.
